vinylidene chloride
Rattus, Comparative Toxicogenomics Database, MeSH C029297

Vinylidene chloride results in decreased expression of protein:
- CYP1A1, CYP1A2, CYP2C11 (PMID 10547960)

Vinylidene chloride results in increased expression of protein:
- GPT (PMID 10547960)
